A lipid-related gene of Macaca mulatta (LIPID MAPS Proteome Database).

Together, these records describe Dhrs1, dehydrogenase/reductase (SDR family) member 1 (Macaca mulatta).